Ticlopidine Metabolic Pathway (PW124570)

Organism: Homo sapiens
Category: Metabolic

Description:
Ticlopidine is metabolized extensively by the liver with only trace amounts of intact drug detected. At least 20 metabolites have been identified.

Proteins:
ATP-binding cassette sub-family A member 1 (ABCA1, O95477); Myeloperoxidase (MPO, P05164); Cytochrome P450 2C19 (CYP2C19, P33261); Cytochrome P450 3A4 (CYP3A4, P08684); Cytochrome P450 2D6 (CYP2D6, P10635)

Compounds and other labels in the diagram:
2-Chloroticlopidine; 2-Oxoticlopidine; Calcium; Dehydrogenated ticlopidine; Thienodihydropyridinium; Ticlopidine; Ticlopidine S-oxide

References:
PMID 29126136